Type: protein
Organism: Homo sapiens

Targets:
- [this protein] up-regulates the activity of NHLH2 by binding. PMID 21573214
- [this protein] increases the expression of ASCL1 by transcriptional regulation (indirect). PMID 21573214
- [this protein] represses the expression of HES1 by transcriptional regulation (indirect). PMID 21573214

Regulator: LMO3
Identifier: Q8TAP4
Protein name: LIM domain only protein 3